A KEGG ortholog group

[Functional classification]
KEGG Orthology (KO) > Brite Hierarchies > Protein families: genetic information processing > Transcription machinery
Transcription machinery > Eukaryotic type > RNA polymerase III system > Other transcription-related factors > Others

The ortholog described above: repressor of RNA polymerase III transcription MAF1
KEGG ortholog K25817
Symbol: MAF1

[Genes in model organisms]
Homo sapiens (human): MAF1
Mus musculus (house mouse): Maf1
Drosophila melanogaster (fruit fly): Maf1
Caenorhabditis elegans (nematode): mafr-1
Saccharomyces cerevisiae (budding yeast): MAF1
Arabidopsis thaliana (thale cress): AT5G13240
Rattus norvegicus (rat): Maf1
Danio rerio (zebrafish): maf1a, maf1b
Schizosaccharomyces pombe (fission yeast): maf1
Oryza sativa japonica (Japanese rice): 4337299

[Cross-references]
COG: COG5046
GO: 0000994

[References]
Rollins J et al. Human Maf1 negatively regulates RNA polymerase III transcription via the TFIIB family members Brf1 and Brf2. Int J Biol Sci 3:292-302 (2007) doi:10.7150/ijbs.3.292
